iUTI89_1310: Nitrogen Metabolism
Organism: Escherichia coli UTI89
9 reactions and 14 genes.

reaction | equation | compartment | EC | gene rule | PMID
Allantoinase | Allantoin + H2O → Allantoate + H+ | cytosol | 3.5.2.5 | ybbX | -
NADH:flavorubredoxin oxidoreductase | H+ + NADH + 2 Nitric oxide → H2O + Nitrous oxide + NAD+ | cytosol | 1.7.1.14 | norV and ygbD | -
Nitrate reductase (Ubiquinol-8) | Nitrate [periplasm] + Ubiquinol-8 [cytosol] → H2O [periplasm] + Nitrite [periplasm] + Ubiquinone-8 [cytosol] | several | - | (napB and napA) and napC and napG and napH | -
Nitrite Reductase (Ubiquinole-8, periplasm) | 2 H+ [periplasm] + Nitrite [periplasm] + 3 Ubiquinol-8 [cytosol] → 2 H2O [periplasm] + Ammonium [periplasm] + 3 Ubiquinone-8 [cytosol] | several | - | nrfA and nrfB and nrfC and nrfD | -
Nitrite Reductase (Menaquinole-8, periplasm) | 2 H+ [periplasm] + 3 Menaquinol 8 [cytosol] + Nitrite [periplasm] → 2 H2O [periplasm] + 3 Menaquinone 8 [cytosol] + Ammonium [periplasm] | several | - | nrfA and nrfB and nrfC and nrfD | -
Nitrate reductase (Menaquinol-8) (periplasm) | Menaquinol 8 [cytosol] + Nitrate [periplasm] → H2O [periplasm] + Menaquinone 8 [cytosol] + Nitrite [periplasm] | several | 1.7.99.4 | (napB and napA) and napC | -
Nitric oxide dioxygenase | NADH + 2 Nitric oxide + 2 O2 → H+ + NAD+ + 2 Nitrate | cytosol | 1.14.12.17 | hmpA | -
Nitric oxide dioxygenase | NADPH + 2 Nitric oxide + 2 O2 → H+ + NADP+ + 2 Nitrate | cytosol | 1.14.12.17 | hmpA | -
Ureidoglycolate hydrolase | H2O + 2 H+ + (-)-Ureidoglycolate → CO2 + Glyoxylate + 2 Ammonium | cytosol | 3.5.3.19, 3.5.1.116 | ybbT | -

Genes: ybbX, norV, ygbD, napB, napA, napC, napG, napH, hmpA, nrfA, nrfB, nrfC, nrfD, ybbT